# TRIP13 mutation
KEGG variant 9319v1, Homo sapiens
Type: Loss of function
Gene: TRIP13  pachytene checkpoint protein 2 homolog isoform 1

Variations
- mutations; OmimVar: 604507

Networks
- Regulation of kinetochore-microtubule interactions (nt06515)

Diseases
- Mosaic variegated aneuploidy syndrome (H01288)

References
- Yost S et al. Biallelic TRIP13 mutations predispose to Wilms tumor and chromosome missegregation. Nat Genet 49:1148-1151 (2017) doi:10.1038/ng.3883
- Zhang Z et al. Bi-allelic Missense Pathogenic Variants in TRIP13 Cause Female Infertility Characterized by Oocyte Maturation Arrest. Am J Hum Genet 107:15-23 (2020) doi:10.1016/j.ajhg.2020.05.001
